Candidate Homo sapiens genes, from OCR of the figure and alias matching: IL1B, RELB, LTB, TRAF3

Caption: Activation of RelB by the nuclear factor kappa B (NF-κB) signaling pathways. The canonical NF-κB pathway is activated by interleukin 1β (IL-1 β), tumor necrosis factor α (TNFα), and liposaccharide (LPS). The noncanonical NF-κB pathway is activated by lymphotoxin β (LTβ), B cell activating factor of the TNF family (BAFF), and CD40 ligand (CD40L). The canonical activation of RelB/p50 occurs in cells expressing high levels of RelB (basally or after induction). IκB, inhibitor of NF-κB; IKK, IκB kinase; NIK, NF-κB-inducing kinase; P, phosphate; and TRAF3, TNF receptor-associated factor 3.
Paper: RelB and Neuroinflammation. Karli Mockenhaupt, et al. Cells. 2021 Jul;10(7):1609. PMC8307460, F1
Pathway figure: RelB and Neuroinflammation
